# PdxR regulon

Organism: Staphylococcus carnosus subsp. carnosus TM300
Source: RegPrecise 3
Regulator type: Transcription factor
Regulation mode: activator
Size: 2 genes in 1 operons
Method: comparative genomics reconstruction; positions are relative to the first gene's start codon

Regulated operons:
Operon pdxS-pdxT
  Site: ACTGACCT-(16)-ATTGACTC-(7)-CTATCAGT at -93 (score 11)
  pdxS (Sca_0173): Pyridoxine biosynthesis glutamine amidotransferase, synthase subunit (EC 2.4.2.-)
  pdxT (Sca_0174): Pyridoxine biosynthesis glutamine amidotransferase, glutaminase subunit (EC 2.4.2.-)

Biological process: Pyridoxine biosynthesis
Effector: Pyridoxal-5-phosphate
Regulator family: GntR/MocR
Regulator locus tag: Sca_0172
Regulog: PdxR - Staphylococcaceae
